Relations of Homo sapiens LHFPL7 in Comparative Toxicogenomics Database, through Pathway Commons
Pathway Commons computed the links between genes from records about chemicals. Many just mean that two genes share a chemical or a treatment in the cited papers.

LHFPL7 is affected by Aflatoxin B2 alpha [PMID 30157460]; CGP 52608 [PMID 28238834]; aflatoxin B1 [PMID 30157460]; benzo[a]pyrene [PMID 27901495]; benzo[e]pyrene [PMID 30157460]; methapyrilene [PMID 30157460]; valproic acid [PMID 29154799].
LHFPL7 is in a complex with RORA.